Curated chemical-gene interactions, Comparative Toxicogenomics Database
Organism: Gallus gallus

The compound results in increased expression of mRNA:
- ALDH8A1, APOV1, ATP1B1, COL6A1, EDNRB, ERP29, F2, GPX3, HSP90B1, IL10RB, IL1R1, MYH11, NDUFS1, NR2C1, PPT1, PTGDS, RAN, SCARI94, SOCS1, SQLE, SUCLG2, TARP, TCRD, TSPAN3, UBE3C (PMID 21356098)

The compound results in decreased expression of mRNA:
- BCL9, C1D, CDC2L1, CPT1A, GSTT1L, HSPB9, IDI1, IP6K2, JUN, PCK1, PNISR, PSME4, PSMG2, PTGS2, PTPN2, RASGRP3 (PMID 21356098)

The compound binds to protein:
- ESR1 (PMID 11162928)

The compound results in decreased expression of protein:
- TNF (PMID 21356098)

Interactions in context:
- the compound inhibits the reaction [ochratoxin A results in decreased expression of AKT1 mRNA] (PMID 34717913)
- the compound inhibits the reaction [Cadmium Chloride results in increased expression of BAX mRNA] (PMID 21262342)
- the compound affects the reaction [ochratoxin A affects the expression of BCL2 mRNA] (PMID 34717913)
- the compound inhibits the reaction [Cadmium Chloride results in decreased expression of BCL2 mRNA] (PMID 21262342)
- the compound inhibits the reaction [Cadmium Chloride affects the localization of CASP3 protein] (PMID 21262342)
- the compound inhibits the reaction [Cadmium Chloride results in increased activity of CASP3 protein] (PMID 21262342)
- the compound inhibits the reaction [ochratoxin A results in increased expression of CASP3 mRNA] (PMID 34717913)
- the compound inhibits the reaction [ochratoxin A results in decreased expression of CAT protein] (PMID 34717913)
- the compound inhibits the reaction [cobaltous chloride results in increased expression of HMOX1 mRNA] (PMID 10942197)
- the compound inhibits the reaction [sodium arsenite results in increased expression of HMOX1 mRNA] (PMID 10942197)
- the compound inhibits the reaction [2,2'-azobis(2-amidinopropane) results in increased degradation of LYZ protein] (PMID 11322927)
- the compound inhibits the reaction [ochratoxin A results in decreased expression of PIK3CA mRNA] (PMID 34717913)
- the compound inhibits the reaction [Cadmium Chloride results in decreased expression of XIAP mRNA] (PMID 21262342)

Effects on cell and tissue processes:
- the compound inhibits the reaction [VEGFA protein results in increased angiogenesis] (PMID 23094058)
- the compound inhibits the reaction [4-nitrophenol results in increased cell death], in Embryonic Structures, Testis, Spermatogonia, Cells, Cultured (PMID 20035111)
- the compound inhibits the reaction [4-nitrophenol results in decreased cell population proliferation], in Embryonic Structures, Testis, Spermatogonia, Cells, Cultured (PMID 20035111)
- the compound results in decreased cholesterol biosynthetic process, in Serum (PMID 21356098)
- the compound inhibits the reaction [Chlorodiphenyl (54% Chlorine) results in decreased glutathione biosynthetic process], in Spermatogonia, Cells, Cultured (PMID 16177238)
- the compound inhibits the reaction [[ochratoxin A affects glutathione metabolic process] which results in decreased abundance of Glutathione], in Bursa of Fabricius (PMID 34717913)
- the compound inhibits the reaction [[ochratoxin A affects glutathione metabolic process] which results in decreased abundance of Glutathione], in Spleen (PMID 34717913)
- the compound inhibits the reaction [[ochratoxin A affects glutathione metabolic process] which results in decreased abundance of Glutathione], in Thymus Gland (PMID 34717913)
- the compound inhibits the reaction [4-nitrophenol results in increased glutathione peroxidase activity], in Embryonic Structures, Testis, Cells, Cultured (PMID 20035111)
- the compound inhibits the reaction [OVAL protein results in increased histamine biosynthetic process], in Lung (PMID 18563360)
- the compound inhibits the reaction [ochratoxin A affects immune response], in Serum (PMID 34717913)
- the compound inhibits the reaction [OVAL protein results in increased leukocyte migration involved in inflammatory response], in Lung (PMID 18563360)
- the compound inhibits the reaction [4-nitrophenol results in increased lipid catabolic process], in Embryonic Structures, Testis, Cells, Cultured (PMID 20035111)
- the compound inhibits the reaction [Chlorodiphenyl (54% Chlorine) results in increased lipid catabolic process], in Spermatogonia, Cells, Cultured (PMID 16177238)
- the compound inhibits the reaction [[ochratoxin A affects lipid catabolic process] which results in increased abundance of Thiobarbituric Acid Reactive Substances], in Bursa of Fabricius (PMID 34717913)
- the compound inhibits the reaction [[ochratoxin A affects lipid catabolic process] which results in increased abundance of Thiobarbituric Acid Reactive Substances], in Spleen (PMID 34717913)
- the compound inhibits the reaction [[ochratoxin A affects lipid catabolic process] which results in increased abundance of Thiobarbituric Acid Reactive Substances], in Thymus Gland (PMID 34717913)
- the compound inhibits the reaction [ochratoxin A affects lymphocyte homeostasis], in Toes (PMID 34717913)
- the compound inhibits the reaction [4-nitrophenol results in decreased male gamete generation], in Embryonic Structures, Testis, Spermatogonia, Cells, Cultured (PMID 20035111)
- the compound inhibits the reaction [Chlorodiphenyl (54% Chlorine) results in decreased membrane organization], in Spermatogonia, Cells, Cultured (PMID 16177238)
- the compound inhibits the reaction [ochratoxin A affects necrotic cell death], in Bursa of Fabricius (PMID 34717913)
- the compound inhibits the reaction [ochratoxin A results in increased necrotic cell death], in Thymus Gland (PMID 34717913)
- [the compound co-treated with tocotrienol, delta] results in decreased nitric oxide biosynthetic process, in Serum (PMID 21356098)
- N-(2-(4-bromocinnamylamino)ethyl)-5-isoquinolinesulfonamide inhibits the reaction [the compound results in increased positive regulation of cell population proliferation], in Chick Embryo, Embryonic Germ Cells, Cells, Cultured (PMID 16584897)
- the compound results in increased positive regulation of cell population proliferation, in Chick Embryo, Embryonic Germ Cells, Cells, Cultured (PMID 16584897)
- Reactive Oxygen Species inhibits the reaction [the compound results in increased positive regulation of cell population proliferation], in Chick Embryo, Embryonic Germ Cells, Cells, Cultured (PMID 16584897)
- the compound inhibits the reaction [4-nitrophenol results in increased superoxide dismutase activity], in Embryonic Structures, Testis, Cells, Cultured (PMID 20035111)
- the compound inhibits the reaction [Chlorodiphenyl (54% Chlorine) results in decreased superoxide dismutase activity], in Spermatogonia, Cells, Cultured (PMID 16177238)
- the compound results in decreased triglyceride biosynthetic process, in Serum (PMID 21356098)

Compound: Quercetin (MeSH D011794)
